A tailoring enzyme of natural product biosynthesis.

Organism: Streptomyces rugosporus
Cofactors: Flavin mononucleotide

Reaction 1: halogenation. Chlorinates free-floating L-tryptophan exclusively in position 5
  NC(Cc1c[nH]c2ccccc12)C(=O)O => NC(Cc1c[nH]c2ccc(Cl)cc12)C(=O)O (Chlorinates free-floating L-tryptophan in position 5) [intermediate]
  reaction SMARTS: [#7:1]-[#6:2](-[#6:3]-[#6:4]1:[#6:5]:[n;H]:[#6:7]2:[#6:8]:[#6:9]:[#6:10]:[#6:11]:[#6:12]:1:2)-[#6:13](=[#8:14])-[#8:15]>>[#7:1]-[#6:2](-[#6:3]-[#6:4]1:[#6:5]:[n;H]:[#6:7]2:[#6:8]:[#6:9]:[#6:10](-[Cl]):[#6:11]:[#6:12]:1:2)-[#6:13](=[#8:14])-[#8:15]
  Rhea 55896, EC 1.14.19.58
  evidence: Heterologous expression, In vitro assay; doi:10.1016/j.chembiol.2005.02.005
Reaction 2: halogenation. Brominates free-floating L-tryptophan exclusively in position 5
  NC(Cc1c[nH]c2ccccc12)C(=O)O => NC(Cc1c[nH]c2ccc(Br)cc12)C(=O)O (Brominates free-floating L-tryptophan in position 5) [intermediate]
  reaction SMARTS: [#7:1]-[#6:2](-[#6:3]-[#6:4]1:[#6:5]:[n;H]:[#6:7]2:[#6:8]:[#6:9]:[#6:10]:[#6:11]:[#6:12]:1:2)-[#6:13](=[#8:14])-[#8:15]>>[#7:1]-[#6:2](-[#6:3]-[#6:4]1:[#6:5]:[n;H]:[#6:7]2:[#6:8]:[#6:9]:[#6:10](-[Br]):[#6:11]:[#6:12]:1:2)-[#6:13](=[#8:14])-[#8:15]
  evidence: Heterologous expression, In vitro assay; doi:10.1016/j.chembiol.2005.02.005

References: doi:10.1016/j.chembiol.2005.02.005

The enzyme is PyrH, Flavin-dependent 5-halogenase (MITE MITE0000198; uniprot A4D0H5, genpept AAU95674.1).